Text mining of the figure suggests these Homo sapiens genes: MEIS1, TET1, STAT3, SP1

Caption: Mechanism of action of TET inhibitors. (A) Direct inhibition. A novel compound discovered by Chua et al. [], Bobcat 339 emerged from a selection of different TET enzyme inhibitors as the most successful on inhibiting the enzyme function by binding its Cl residue on the pocket reserved for Me. The drug blocks both TET1 and TET2 enzymes and does not interact with other methylation enzymes such as DNMTs. (B) Indirect inhibition. JAK/STAT pathway is involved in TET1 transcription, and STAT inhibitor UC‐514321 seems to stop aberrant TET1 function found in AML according to Jiang et al. []. (C) Indirect inhibition. SP1 appears to be a transcription factor involved in TET1 transcription, and as in the case of UC‐514321, blocking TET1 transcription and translation in AML gives promising results avoiding the spread of the malignancy.
Paper: The DNA methylation landscape of hematological malignancies: an update. Pedro Blecua, et al. Mol Oncol. 2020 Aug;14(8):1616-1639. PMC7400809, Fig. 4
Pathway figure: Action of TET inhibitors
